Extracellular adenosine accumulates via the breakdown of ATP, both intracellularly and extracellularly
Adenosine A2A Receptor Signaling in the Immunopathogenesis of Experimental Autoimmune Encephalomyelitis. Skanda Rajasundaram. Front Immunol. 2018;9:402. PMC5845642, F1

(A) Extracellular adenosine accumulates via the breakdown of ATP, both intracellularly and extracellularly. (B) A2ARs signal predominantly via the adenylate cyclase-cAMP-protein kinase A (PKA) canonical pathway (). PKA phosphorylates the transcription factor CREB on serine residue 133; activated CREB can affect gene expression directly, via specific promoters, or indirectly, via an important cofactor, CBP. cAMP can also signal directly via the exchange factor Epac.
